D-galactose 6-phosphate + NAD(+) = 6-phospho-D-galactono-1,5-lactone + NADH + H(+)
Rhea reaction RHEA:62076

Left side:
- D-galactose 6-phosphate [D-galactopyranose 6-phosphate(2−)]: CHEBI:91004; formula C6H11O9P, charge -2; SMILES O=P([O-])([O-])OC[C@H]1OC(O)[C@H](O)[C@@H](O)[C@H]1O
- NAD(+) [NAD(1−)]: CHEBI:57540; formula C21H26N7O14P2, charge -1; SMILES NC(=O)c1ccc[n+]([C@@H]2O[C@H](COP(=O)([O-])OP(=O)([O-])OC[C@H]3O[C@@H](n4cnc5c(N)ncnc54)[C@H](O)[C@@H]3O)[C@@H](O)[C@H]2O)c1
Right side:
- 6-phospho-D-galactono-1,5-lactone [6-O-phosphonato-D-galactono-1,5-lactone(2−)]: CHEBI:145419; formula C6H9O9P, charge -2; SMILES O=C1O[C@H](COP(=O)([O-])[O-])[C@H](O)[C@H](O)[C@H]1O
- NADH [NADH(2−)]: CHEBI:57945; formula C21H27N7O14P2, charge -2; SMILES NC(=O)C1=CN([C@@H]2O[C@H](COP(=O)([O-])OP(=O)([O-])OC[C@H]3O[C@@H](n4cnc5c(N)ncnc54)[C@H](O)[C@@H]3O)[C@@H](O)[C@H]2O)C=CC1
- H(+) [hydron]: CHEBI:15378; formula H, charge 1; SMILES [H+]
Reaction SMILES (left to right): O=P([O-])([O-])OC[C@H]1OC(O)[C@H](O)[C@@H](O)[C@H]1O.NC(=O)C1=CC=C[N+]([C@@H]2O[C@H](COP(=O)([O-])OP(=O)([O-])OC[C@H]3O[C@@H](N4C=NC5=C4N=CN=C5N)[C@H](O)[C@@H]3O)[C@@H](O)[C@H]2O)=C1>>O=C1O[C@H](COP(=O)([O-])[O-])[C@H](O)[C@H](O)[C@H]1O.NC(=O)C1=CN([C@@H]2O[C@H](COP(=O)([O-])OP(=O)([O-])OC[C@H]3O[C@@H](N4C=NC5=C4N=CN=C5N)[C@H](O)[C@@H]3O)[C@@H](O)[C@H]2O)C=CC1.[H+]
Status: approved, chemically balanced.
Gene Ontology function: GO:0047640 aldose 1-dehydrogenase activity
Specific form of: an aldopyranose + NAD(+) = aldono-1,5-lactone + NADH + H(+) (RHEA:15917)

Enzymes curated in Swiss-Prot (3 proteins, 3 organisms):
- Mus musculus (Mouse): H6pd, GDH/6PGL endoplasmic bifunctional protein (Q8CFX1; physiological direction left-to-right; experimental; PMID:4169027)
- Homo sapiens (Human): H6PD, GDH/6PGL endoplasmic bifunctional protein (O95479; physiological direction left-to-right; by similarity)
- Oryctolagus cuniculus (Rabbit): H6PD, GDH/6PGL endoplasmic bifunctional protein (P56201; physiological direction left-to-right; by similarity)

Literature: PMID:4169027
